MNXR156857: Exchange of IleSerArg

Reaction: Isolecyl-Seryl-Arginine [side 1] = Isolecyl-Seryl-Arginine [side 2]
Mass and charge balanced. Transport between compartments.
Compounds:
- Isolecyl-Seryl-Arginine (MNXM744760; biggM:ileserarg), C15H31N6O5, charge 1, SMILES CCC(C)[C@@H](N)C(=O)N[C@@H](CO)C(=O)N[C@H](CCCNC(N)=[NH2+])C(=O)O

The same reaction in each source database:
- BiGG EX_ileserarg_e (Exchange of IleSerArg): Isolecyl-Seryl-Arginine [model boundary] = Isolecyl-Seryl-Arginine [extracellular]
